Atp5mj (MGI:MGI:1917507)
GO-CAM causal activity model. Organism: Mus musculus.

Annotated activities:
- Atp5mj has no recorded molecular function [GO_REF:0000015]
- Atp5mj has no recorded biological process [GO_REF:0000015]
Other statements:
- Atp5mj (located in mitochondrion) [PMID 18614015]